cacna2d1a (ZFIN:ZDB-GENE-041210-215)
Organism: Danio rerio
Type: Gene Ontology causal activity model

Annotated activities:
- cacna2d1a has protein binding; input stac3 [physical interaction: PMID 23736855]